MNXR204211: reaction in the MetaNetX namespace

Reaction: beta-D-mannose 6-phosphate (MNXM1103551) + (R)-glycerate (MNXM1136254) = H(+) (MNXM1) + 2(alpha-D-Mannosyl-6-phosphate)-D-glycerate (MNXM734566) + H2O (WATER)
Mass and charge balanced.
Compounds:
- beta-D-mannose 6-phosphate (MNXM1103551; chebi:49728), C6H13O9P, charge 0, SMILES O=P(O)(O)OC[C@H]1O[C@@H](O)[C@@H](O)[C@@H](O)[C@@H]1O
- (R)-glycerate (MNXM1136254; chebi:16659), C3H5O4, charge -1, SMILES O=C([O-])[C@H](O)CO
- H(+) (MNXM1; mnx:PROTON), H, charge 1, SMILES [H+]
- 2(alpha-D-Mannosyl-6-phosphate)-D-glycerate (MNXM734566; biggM:man6pglyc), C9H15O12P, charge -2, SMILES O=C([O-])C(CO)OC1OC(COP(=O)([O-])O)C(O)C(O)C1O
- H2O (WATER; mnx:WATER), H2O, charge 0, SMILES [H]O[H]

The same reaction in each source database:
- VMH AM6PGH: Water + 2(alpha-D-Mannosyl-6-phosphate)-D-glycerate => D-glycerate + D-Mannose 6-phosphate
